PJA1
Type: protein
Organism: Homo sapiens
Identifier: Q8NG27
Protein name: E3 ubiquitin-protein ligase Praja-1

Curated causal relations that act on it:
1. MYOD1 (Myoblast determination protein 1) up-regulates the quantity of PJA1 by transcriptional regulation.
  Evidence (PMID 28067271; Mus musculus): ... chromatin immunoprecipitation (ChIP) analysis showed MYOD binds to a site upstream the Pja1 promoter preferentially in C2C12 cells induced to differentiate (Fig. 2c). In addition, over-expression of MyoD in human fibroblasts is sufficient to up-regulate Pja1 expression
2. Ub:E2 (complex: E2 conjugating enzyme, Ubiquitin) up-regulates the activity of PJA1 by ubiquitination.
  Evidence (PMID 34199813; Homo sapiens): The ubiquitination process is mediated sequentially by three classes of enzymes consisting of a Ub-activating enzyme E1, a Ub-conjugating enzyme E2, and a Ub ligase E3. Ub is first activated by E1 in an adenosine 5′-triphosphate (ATP)-dependent manner t